Ortholog: achilleol B synthase
KEGG ortholog K19011
Symbol: OSC6
EC: 5.4.99.48

## Reactions catalysed
* (S)-2,3-Epoxysqualene <=> Achilleol B (R09908)

## Pathways
* Sesquiterpenoid and triterpenoid biosynthesis (map00909)

## Functional classification
* Enzymes > 5. Isomerases > 5.4  Intramolecular transferases > 5.4.99  Transferring other groups > 5.4.99.48  achilleol B synthase

## Genes in model organisms
* Oryza sativa japonica (Japanese rice): 4328259, 4350288, 4350291, 4350295, 4350734

## References
* Ito R et al. Triterpene cyclases from Oryza sativa L.: cycloartenol, parkeol and achilleol B synthases. Org Lett 13:2678-81 (2011) PMID:21526825
